Organism: Saccharomyces cerevisiae S288C
Source: YHTP2008, clusters from affinity purification and mass spectrometry

Subunits:
SEN2
SEN54

Related known complex: tRNA splicing

Complex: High-throughput cluster 204